Co-precorrin-6B (cpd40326) in ModelSEED biochemistry

formula C44H47CoN4O16, charge -7; SMILES C[C@]1(CC(=O)[O-])C(CCC(=O)[O-])=C2C[C@@]3(C)C(CC(=O)[O-])=C(CCC(=O)[O-])C4=[N+]3[Co-2]35[N]6C(=CC1=[N+]23)[C@@H](CCC(=O)[O-])[C@](C)(CC(=O)[O-])[C@]6(C)[C@H]1[C@H](CC(=O)[O-])[C@@](C)(CCC(=O)[O-])C(=[N+]15)C4; InChIKey XQRBPOWGNCSFQM-RDKWKEIWSA-F

ChEBI 72780

Consumed in:
- NAD + Co-precorrin-6B <=> NADH + H+ + Cobalt-precorrin 6 (rxn48999)
- S-Adenosyl-L-methionine + Co-precorrin-6B <=> CO2 + S-Adenosyl-homocysteine + Cobalt-precorrin 7 (rxn50463)